# SCF E3 ubiquitin ligase complex, FBXL19 variant
Organism: Homo sapiens
Complex Portal accession: CPX-2554
Also called: SCF-FBXL19 complex; CRL1-FBXL19 complex
Assembly: Heterotetramer

E3 ubiquitin ligase which catalyzes the transfer of ubiquitin from an E2 enzyme to a substrate bound to a substrate receptor by promoting the formation of an isopeptide bond between the Ub carboxy-terminus and specific lysine side chains on the substrate. SCF-FBXL19 target proteins include the ribosomal gene transcriptional termination factor TTF1 (Q15361).

Properties: The cullin protein (CUL1) acts as an assembly factor that provides a scaffold for assembly of a RING box-domain protein (RBX1), the adaptor protein (SKP1) and a substrate receptor. CUL1 consists of an N-terminal helical region that adopts a long stalk-like structure and binds the SKP1-F box protein, and a C-terminal globular domain that binds RBX1. CUL1 binds the SKP1-F box protein complex through the N-terminal portion of its first cullin repeat interacting with both SKP1 and the F-box motif

Gene Ontology: SCF ubiquitin ligase complex (GO:0019005); SCF-dependent proteasomal ubiquitin-dependent protein catabolic process (GO:0031146); ubiquitin binding (GO:0043130); ubiquitin protein ligase activity (GO:0061630)

Components:
RBX1 (E3 ubiquitin-protein ligase RBX1, UniProt P62877), 1 copy
SKP1 (S-phase kinase-associated protein 1, UniProt P63208), 1 copy
CUL1 (Cullin-1, UniProt Q13616), 1 copy
FBXL19 (F-box/LRR-repeat protein 19, UniProt Q6PCT2), 1 copy

EC: 2.3.2.27
PDB structures: 1LDJ
Evidence: biological system reconstruction evidence based on paralogy evidence used in manual assertion (ECO:0005546)
References: PMID 15520277, PMID 33234069, PMID 34445249, PMID 11961546